Organism: Mus musculus

Ligands in cell-cell communication lists:
1. Dag1 (Dystroglycan 1): listed by Baccin 2020; most lists have ligand and receptor the other way round; ecm ligand; curators' verdict: correct; PMID 27614294

Receptor: Lama4
Protein name: Laminin subunit alpha-4